Protein: FLOT1 (flotillin 1)
Organism: Homo sapiens
Source: PhosphoSitePlus regulatory sites
Protein type: Adaptor/scaffold
UniProt: O75955

Modified sites with a known effect (6):
- K51 ubiquitylation: NTLTLNVkSEKVYTR | domain Band_7 | function: protein stabilization; intracellular localization | process: carcinogenesis, induced | protein binding: Snail1 (induced) | note: translocation of Flot-1 to the nucleus, suppresses proteasomal degradation, promotes epithelial-to-mesenchymal transition (EMT) high metastatic potential | PMID 30631151
- Y56 phosphorylation: NVKSEKVyTRHGVPI | domain Band_7 | function: molecular association, regulation | protein binding: SDHB (induced) | note: decreased ROS productioned compared to Y56F and Y149F mutants | PMID 24983503
- Y149 phosphorylation: MGISVVSyTLKDIHD | domain Band_7 | function: molecular association, regulation | protein binding: SDHB (induced) | note: decreased ROS productioned compared to Y56F and Y149F mutants | PMID 24983503
- Y160 phosphorylation: DIHDDQDyLHSLGKA | domain Band_7 | process: endocytosis, altered | note: regulates FLOT1 internalization | PMID 19258392
- K195 ubiquitylation: GIREAKAkQEKVSAQ | function: protein stabilization; intracellular localization | process: carcinogenesis, induced | protein binding: Snail1 (induced) | note: translocation of Flot-1 to the nucleus, suppresses proteasomal degradation, promotes epithelial-to-mesenchymal transition (EMT) high metastatic potential | PMID 30631151
- S315 phosphorylation: QAEAEAAsVRMRGEA | function: intracellular localization; protein conformation | process: endocytosis, induced; cell motility, inhibited | note: decrease angiogenesis | PMID 21399631; 31753918
